thiophosphoric acid
Homo sapiens, Comparative Toxicogenomics Database, MeSH C035638

Interactions in context:
- [Pesticides results in increased abundance of thiophosphoric acid] which results in decreased secretion of BDNF protein (PMID 35292247)
